The Protochlamydial Outer Membrane Porin (PomS/T) Family (TC 1.B.72)
============================================================

Transporter Classification Database family. Class 1: Channels/Pores; subclass 1.B: β-Barrel Porins. Superfamily: Outer Membrane Pore-forming Protein I (OMPP-I) Superfamily. 11 transport systems.

1.B.72.1.1  Outer membrane porin, PomS of 317 aas (Aistleitner et al. 2013).
Example: PomS of Protochlamydia amoebophila [Chlamydiae]
Substrates: molecule
Protein: Q6MB36 - Putative uncharacterized protein - Protochlamydia amoebophila (strain UWE25) - 1 TMS

1.B.72.1.2  Outer membrane porin, PomT of 345 aas (Aistleitner et al. 2013).
Example: PomT of Protochlamydia amoebophila [Chlamydiae]
Substrates: molecule
Protein: Q6MC98 - Putative uncharacterized protein - Protochlamydia amoebophila (strain UWE25) - 1 TMS

1.B.72.1.3  Putative porin of 366 aas
Example: PP of Accumulibacter phosphatis [Proteobacteria]
Substrates: molecule
Protein: C7RKW0 - Uncharacterized protein - Accumulibacter phosphatis (strain UW-1) - 1 TMS

1.B.72.1.4  Putative porin of 300 aas
Example: PP of Pedobacter saltans [Bacteroidetes]
Substrates: molecule
Protein: F0SA49 - Uncharacterized protein - Pedobacter saltans (strain ATCC 51119 / DSM 12145 / JCM 21818 / LMG 10337 / NBRC 100064 / NCIMB 13643) - 1 TMS

1.B.72.1.5  Uncharacterized protein of 308 aas
Example: UP of Chitinophaga pinensis [Bacteroidetes]
Protein: C7PTR5 - Uncharacterized protein - Chitinophaga pinensis (strain ATCC 43595 / DSM 2588 / NCIB 11800 / UQM 2034) - 1 TMS

1.B.72.1.6  Uncharacterized protein of 325 aas
Example: UP of Protochlamydia amoebophila [Chlamydiae]
Protein: Q6MA15 - Putative uncharacterized protein - Protochlamydia amoebophila (strain UWE25) - 1 TMS

1.B.72.2.1  Uncharacterized protein of 343 aas. This sequence is homologous to the C-terminal 300 aas of 1.B.72.2.2, 2.3 and 2.4.
Example: UP of Candidatus Nitrospira defluvii [Nitrospirae]
Protein: D8PE63 - Uncharacterized protein - Candidatus Nitrospira defluvii - 1 TMS

1.B.72.2.2  Uncharacterized protein of 487 aas. This protein has an N-terminal 200 aas that are proline rich, and a C-terminal region homologous to 1.B.72.2.1, 2.3 and 2.4. Shows a region of 90 aas that is 31% identical to 1.B.72.1.3.
Example: UP of Rhodovulum sp. PH10 [Proteobacteria]
Protein: J5PR66 - Uncharacterized protein - Rhodovulum sp. PH10 - 1 TMS

1.B.72.2.3  Uncharacterized protein of 577 aas. This protein has an N-terminal 250 aas that are homologous to 1.B.4.2.1 and other members of the BRP family, but a C-terminal 300 aas that are homologous to the other members of subfamily 2 of the PomS/T family (1.B.72).
Example: UP of Hyphomicrobium nitrativorans [Proteobacteria]
Protein: V5SCH6 - Porin - Hyphomicrobium nitrativorans NL23 - 1 TMS

1.B.72.2.4  Uncharacterized protein of 1086 aas. Only the C-terminal 300 aas show sequence similiarity with other members of subfamily 1.B.72.2. Residues 235 - 291 show 35% identity (e-5)with YgbF of E. coli (2.C.1.2.1).
Example: UP of Bradyrhizobium oligotrophicum [Proteobacteria]
Protein: M4Z777 - Uncharacterized protein - Bradyrhizobium oligotrophicum S58 - 1 TMS

1.B.72.2.5  Uncharacterized protein of 315 aas.
Example: UP of Pelagibacterium halotolerans [Proteobacteria]
Protein: G4RF50 - Uncharacterized protein - Pelagibacterium halotolerans (strain JCM 15775 / CGMCC 1.7692 / B2) - 1 TMS